Organism: Gallus gallus

Receptors in cell-cell communication lists:
FZD3 (Frizzled-3 (Fragment)): listed by ConnectomeDB2025; inferred from the human pair; PMID 39229119
FZD4 (Frizzled-4): listed by ConnectomeDB2025; PMID 21856951, 31359032
FZD5: listed by ConnectomeDB2025; PMID 21856951
FZD6 (Frizzled-6 (Fragment)): listed by ConnectomeDB2025; inferred from the human pair; PMID 39229119
FZD7 (Frizzled-7): listed by ConnectomeDB2025; inferred from the human pair; PMID 25892522
FZD8 (Frizzled-8 (Fragment)): listed by ConnectomeDB2025; inferred from the human pair; PMID 39229119
ROR2: listed by ConnectomeDB2025; inferred from the human pair; PMID 39229119

Ligand: WNT2B
Protein name: Protein Wnt-2b